Biosynthesis of type II polyketide products in Geobacillus icigianus
Subsystem of Kulyashov2020 - Genome-Scale Metabolic Model for Geobacillus icigianus (BioModels BIOMD0000001091), a genome-scale metabolic model of Geobacillus icigianus. It holds 1 reaction and 4 genes.
The model assigns no subsystems; reactions are grouped by the KEGG pathway of their KEGG reaction, so a group may be only a fragment of its pathway.

1. FMNH2:NAD+ oxidoreductase (FMNRx), EC 1.5.1.41, 1.5.1.-, 1.5.1.42, 1.5.1.29, 1.5.1.39
   FMN + 2 H+ + NADH -> FMNH2 + NAD  (cytosol)
   Genes: EP10_09735 and KFX35746.1 and KFX33328.1 and EP10_02830

Genes: EP10_09735, KFX35746.1, KFX33328.1, EP10_02830